A lipid-related gene of Danio rerio (LIPID MAPS Proteome Database).

Catalytic Activity: (R)-mevalonate + CoA + 2 NADP(+) = (S)-3- hydroxy-3-methylglutaryl-CoA + 2 NADPH.
Pathway: Metabolic intermediate biosynthesis; (R)-mevalonate biosynthesis; (R)-mevalonate from acetyl-CoA: step 3/3.
Similarity: Belongs to the HMG-CoA reductase family.
Subcellular Location: Endoplasmic reticulum membrane ; Multi-pass membrane protein .
GO function: NADP binding (IEA); hydroxymethylglutaryl-CoA reductase (NADPH) activity (IEA)
GO process: coenzyme A metabolic process (IEA); isoprenoid biosynthetic process (IEA); skeletal muscle tissue development (IMP)
GO component: endoplasmic reticulum membrane (IEA); integral component of membrane (IEA)
Domains: Hydroxymethylglutaryl-CoA reductase, N-terminal; Hydroxymethylglutaryl-CoA reductase, class I/II; Hydroxymethylglutaryl-CoA reductase, class I/II, NAD/NADP-binding domain; Hydroxymethylglutaryl-CoA reductase, class I/II, catalytic domain; Hydroxymethylglutaryl-CoA reductase, class I/II, conserved site; Hydroxymethylglutaryl-CoA reductase, class I/II, substrate-binding domain; Hydroxymethylglutaryl-CoA reductase, eukaryotic/arcaheal type; Hydroxymethylglutaryl-CoA reductase, metazoan; Sterol-sensing domain

The entry described above is hmgcra, 3-hydroxy-3-methylglutaryl-CoA reductase a (Danio rerio).